Reaction: tRNA(Asp) (MNXM1091270) + 1-(ergostan-3beta-yl)-L-aspartate (MNXM1131894) = L-Aspartyl-tRNA(Asp) (MNXM730163) + ergosterol (MNXM741449)
Not balanced or not checked.

The same reaction in each source database:
- Rhea: L-aspartyl-tRNA(Asp) + ergosterol = 1-(ergostan-3beta-yl)-L-aspartate + tRNA(Asp)

Names: ergosteryl-3beta-O-L-aspartate synthase
EC numbers: 2.3.2.37 (ergosteryl-3beta-O-L-aspartate synthase)
Source identifiers: Rhea 76555
MetaNetX MNXR202479
